Nogales2020 - Genome-scale metabolic network of Pseudomonas putida (iJN1462) (BioModels BIOMD0000001093): Terpenoid backbone biosynthesis
Organism: Pseudomonas putida
12 reactions and 13 genes.
The model assigns no subsystems; reactions are grouped by the KEGG pathway of their KEGG reaction, so a group may be only a fragment of its pathway.

reaction | equation | compartment | EC | gene rule | PMID
Isopentenyl-diphosphate D-isomerase | Isopentenyl diphosphate <-> Dimethylallyl diphosphate | cytosol | 5.3.3.2 | PP_0565 | -
Dimethylallyltranstransferase | Dimethylallyl diphosphate + Isopentenyl diphosphate -> Geranyl diphosphate + Diphosphate | cytosol | 2.5.1.1 | ispA [PP_0528] | -
Geranyltranstransferase | Geranyl diphosphate + Isopentenyl diphosphate -> Farnesyl diphosphate + Diphosphate | cytosol | 2.5.1.10 | ispA [PP_0528] | -
Octaprenyl pyrophosphate synthase | Farnesyl diphosphate + 5 Isopentenyl diphosphate -> All-trans-Octaprenyl diphosphate + 5 Diphosphate | cytosol | 2.5.1.90 | ispB [PP_0687] | -
1-deoxy-D-xylulose 5-phosphate synthase | Glyceraldehyde 3-phosphate + H+ + Pyruvate -> CO2 + 1-deoxy-D-xylulose 5-phosphate | cytosol | 2.2.1.7 | dxs [PP_0527] | -
1-deoxy-D-xylulose reductoisomerase | 1-deoxy-D-xylulose 5-phosphate + H+ + NADPH -> 2-C-methyl-D-erythritol 4-phosphate + NADP+ | cytosol | 1.1.1.267 | dxr [PP_1597] | -
2-C-methyl-D-erythritol 4-phosphate cytidylyltransferase | 2-C-methyl-D-erythritol 4-phosphate + CTP + H+ -> 4-(cytidine 5'-diphospho)-2-C-methyl-D-erythritol + Diphosphate | cytosol | 2.7.7.60 | ispD [PP_1614] | -
4-(cytidine 5'-diphospho)-2-C-methyl-D-erythritol kinase | 4-(cytidine 5'-diphospho)-2-C-methyl-D-erythritol + ATP -> 2-phospho-4-(cytidine 5'-diphospho)-2-C-methyl-D-erythritol + ADP + H+ | cytosol | 2.7.1.148 | ispE [PP_0723] | -
2-C-methyl-D-erythritol 2,4-cyclodiphosphate synthase | 2-phospho-4-(cytidine 5'-diphospho)-2-C-methyl-D-erythritol -> 2-C-methyl-D-erythritol 2,4-cyclodiphosphate + CMP | cytosol | 4.6.1.12 | ispF [PP_1618] | -
2-C-methyl-D-erythritol 2,4-cyclodiphosphate synthase | 2-phospho-4-(cytidine 5'-diphospho)-2-C-methyl-D-erythritol -> 2-C-methyl-D-erythritol 2,4-cyclodiphosphate + CMP | cytosol | 4.6.1.12 | ispF [PP_1618] | -
3-ketoacyl-CoA thiolase | Acetoacetyl-CoA + CoA -> 2 Acetyl-CoA | cytosol | 2.3.1.9 | pcaF-II [PP_2137] or PP_2215 | -
Acetyl-CoA C-acetyltransferase | 2 Acetyl-CoA <-> Acetoacetyl-CoA + CoA | cytosol | 2.3.1.9 | fadA [PP_2051] or yqeF [PP_4636] or bktB [PP_3754] | -

Genes: ispE, ispA, PP_0565, pcaF-II, PP_2215, ispF, ispD, ispB, fadA, yqeF, bktB, dxr, dxs